MNXR99845: Glucose 1 phosphate phosphodismutase

Reaction: D-glucose + D Glucose 1 6 bisphosphate = 2 D-glucopyranose 1-phosphate
Not balanced or not checked.
Compounds:
- D-glucose (MNXM1364061; chebi:4167), C6H12O6, charge 0, SMILES OC[C@H]1OC(O)[C@H](O)[C@@H](O)[C@@H]1O
- D Glucose 1 6 bisphosphate (MNXM164700; biggM:g16bp)
- D-glucopyranose 1-phosphate (MNXM1364212; chebi:57629), C6H11O9P, charge -2, SMILES O=P([O-])([O-])OC1O[C@H](CO)[C@@H](O)[C@H](O)[C@H]1O

The same reaction in each source database:
- BiGG G1PPDM (Glucose 1 phosphate phosphodismutase): D-Glucose + D Glucose 1 6 bisphosphate C6H10O12P2 = 2 D-Glucose 1-phosphate
